Ortholog: a disintegrin and metalloproteinase with thrombospondin motifs 9
KEGG ortholog K08624
Symbol: ADAMTS9
EC: 3.4.24.-

[Functional classification]
- KEGG Orthology (KO) > Brite Hierarchies > Protein families: metabolism > Peptidases and inhibitors
- Peptidases and inhibitors > Metallo peptidases > Family M12: astacin/adamalysin family

[Genes in model organisms]
- Homo sapiens (human): ADAMTS9
- Mus musculus (house mouse): Adamts9
- Drosophila melanogaster (fruit fly): AdamTS-A
- Caenorhabditis elegans (nematode): gon-1
- Rattus norvegicus (rat): Adamts9
- Danio rerio (zebrafish): adamts9

[References]
- Jones GC and Riley GP. ADAMTS proteinases: a multi-domain, multi-functional family with roles in extracellular matrix turnover and arthritis. Arthritis Res Ther 7:160-9 (2005) doi:10.1186/ar1783
- Somerville RP et al. Characterization of ADAMTS-9 and ADAMTS-20 as a distinct ADAMTS subfamily related to Caenorhabditis elegans GON-1. J Biol Chem 278:9503-13 (2003) doi:10.1074/jbc.M211009200
